MNXR136634: Polyprenol-monophosphomannose-synthase

Reaction: GDP (MNXM1103285) + M_Polyprenyl_mannose (MNXM3301) = GDP-alpha-D-mannose (MNXM1104188) + dimethylallyl diphosphate (MNXM132)
Not balanced or not checked.
Compounds:
- GDP (MNXM1103285; chebi:58189), C10H12N5O11P2, charge -3, SMILES NC1=NC2=C(N=CN2[C@@H]2O[C@H](COP(=O)([O-])OP(=O)([O-])[O-])[C@@H](O)[C@H]2O)C(=O)N1
- M_Polyprenyl_mannose (MNXM3301; seedM:cpd16246)
- GDP-alpha-D-mannose (MNXM1104188; chebi:57527), C16H23N5O16P2, charge -2, SMILES NC1=NC2=C(N=CN2[C@@H]2O[C@H](COP(=O)([O-])OP(=O)([O-])O[C@H]3O[C@H](CO)[C@@H](O)[C@H](O)[C@@H]3O)[C@@H](O)[C@H]2O)C(=O)N1
- dimethylallyl diphosphate (MNXM132; chebi:57623), C5H9O7P2, charge -3, SMILES CC(C)=CCOP(=O)([O-])OP(=O)([O-])[O-]

The same reaction in each source database:
- ModelSEED rxn11358 (Polyprenol-monophosphomannose-synthase; PPMS; Polyprenol_monophosphomannose_synthase): GDP-mannose + DMAPP = GDP + M_Polyprenyl_mannose
